SLC38A9
Organism: Homo sapiens
Identifier: Q8NBW4
Protein name: Neutral amino acid transporter 9

Regulation collected from pathway and interaction resources:
Binding partners, no direction known: LAMTOR1 [HINT, IntAct; PMID 25561175, 25567906, 33961781]; LAMTOR2 [HINT, IntAct; PMID 25561175, 25567906, 33961781]; LAMTOR3 [HINT, IntAct; PMID 25561175, 33961781]; LAMTOR4 [HINT, IntAct; PMID 25561175, 25567906, 33961781]; RRAGA [HINT, IntAct; PMID 25561175, 25567906, 32433612, 32868926, 33961781, 36103527]; RRAGB [HINT, IntAct; PMID 25561175, 25567906]; RRAGC [HINT, IntAct; PMID 25561175, 25567906, 32868926, 36103527]

Intercellular roles and location: intracellular, receptor, transmembrane, transporter